Equation: an L-polyhomomethionine + 2 reduced [NADPH--hemoprotein reductase] + 2 O2 = an (E)-omega-(methylsulfanyl)-alkanal oxime + 2 oxidized [NADPH--hemoprotein reductase] + CO2 + 3 H2O + 2 H(+)
Participants:
- an L-polyhomomethionine: POLYMER:13111; formula C5H11NO2S(CH2)n, charge (0)(0)n; polymer of CHEBI:134631
- 2 x reduced [NADPH--hemoprotein reductase]: GENERIC:11964; reactive part FMNH2 (CHEBI:57618)
- 2 x O2 [dioxygen]: CHEBI:15379; formula O2, charge 0; SMILES O=O
- an (E)-omega-(methylsulfanyl)-alkanal oxime: POLYMER:13114; formula C4H9NOS(CH2)n, charge (0)(0)n; polymer of CHEBI:134680
- CO2 [carbon dioxide]: CHEBI:16526; formula CO2, charge 0; SMILES O=C=O
- 2 x oxidized [NADPH--hemoprotein reductase]: GENERIC:11965; reactive part FMN (CHEBI:58210)
- 2 x H(+) [hydron]: CHEBI:15378; formula H, charge 1; SMILES [H+]
- 3 x H2O [water]: CHEBI:15377; formula H2O, charge 0; SMILES O
Status: approved, chemically balanced.
General form of 5 reaction(s):
- L-dihomomethionine + 2 reduced [NADPH--hemoprotein reductase] + 2 O2 = (E)-5-(methylsulfanyl)pentanal oxime + 2 oxidized [NADPH--hemoprotein reductase] + CO2 + 3 H2O + 2 H(+) (RHEA:32719)
- L-trihomomethionine + 2 reduced [NADPH--hemoprotein reductase] + 2 O2 = (E)-6-(methylsulfanyl)hexanal oxime + 2 oxidized [NADPH--hemoprotein reductase] + CO2 + 3 H2O + 2 H(+) (RHEA:32723)
- L-tetrahomomethionine + 2 reduced [NADPH--hemoprotein reductase] + 2 O2 = (E)-7-(methylsulfanyl)heptanal oxime + 2 oxidized [NADPH--hemoprotein reductase] + CO2 + 3 H2O + 2 H(+) (RHEA:33243)
- L-pentahomomethionine + 2 reduced [NADPH--hemoprotein reductase] + 2 O2 = (E)-8-(methylsulfanyl)octanal oxime + 2 oxidized [NADPH--hemoprotein reductase] + CO2 + 3 H2O + 2 H(+) (RHEA:33291)
- L-hexahomomethionine + 2 reduced [NADPH--hemoprotein reductase] + 2 O2 = (E)-9-(methylsulfanyl)nonanal oxime + 2 oxidized [NADPH--hemoprotein reductase] + CO2 + 3 H2O + 2 H(+) (RHEA:33295)

Enzymes curated in Swiss-Prot (2 proteins, 1 organisms):
- Arabidopsis thaliana (Mouse-ear cress): CYP79F1 (Q949U1; experimental; PMID:11133994, PMID:12609033); CYP79F2 (Q9FUY7; experimental)

Literature: PMID:12609033, PMID:11133994

Enzyme classification: EC 1.14.14.42, homomethionine N-monooxygenase
Gene Ontology function: GO:0120526 homomethionine N-monooxygenase activity
Cross-references: MetaCyc RXN-18175; KEGG R11646
Comment: Multi-step reaction: RHEA:24320 + RHEA:51976 + RHEA:51980
Rhea entry RHEA:51972.
